ATF3 (Homo sapiens): relations recorded in Comparative Toxicogenomics Database
Gene-to-gene relations here were derived automatically, often by joining two papers through a shared chemical. They need not mean that one gene acts on the other.

ATF3 changes the state of AKT1 [PMID 34364923]; CASP3 [PMID 22003962, 26917416, 34999051, 35061333]; CXCL8 [PMID 34364923]; IL1B [PMID 29102675]; IL6 [PMID 29102675, 34364923]; PARP1 [PMID 22003962]; PTK2 [PMID 21205742]; RELA [PMID 22003189]; STAT3 [PMID 34364923]; TNF [PMID 29102675, 34364923].
ATF3 controls expression of AIFM2 [PMID 35061333]; BAX [PMID 35061333]; BCL2 [PMID 35061333]; BCL2L11 [PMID 34999051]; CDH1 [PMID 34364923]; CDH2 [PMID 34364923]; CXCL8 [PMID 28185985, 34364923]; CYP19A1 [PMID 30409902]; DDIT3 [PMID 26917416]; EGR1 [PMID 30286430]; EIF2AK3 [PMID 26917416]; GDF15 [PMID 20110283]; GPX4 [PMID 35061333, 37268198]; IFNB1 [PMID 24600036]; IL6 [PMID 28185985, 34364923]; KL [PMID 24911970]; PMAIP1 [PMID 20022965]; SIRT1 [PMID 30409902]; SLC7A11 [PMID 37268198]; TNF [PMID 34364923]; TNFRSF10B [PMID 34999051]; VIM [PMID 34364923].
ATF3 has its expression controlled by ALB [PMID 32530271]; BRCA1 [PMID 25522274]; CAT [PMID 26148435]; CEBPA [PMID 32623605]; DDIT3 [PMID 38282657]; EGR1 [PMID 16079301]; EP300 [PMID 30286430]; ESR2 [PMID 19059307]; EZR [PMID 27137931]; GPER1 [PMID 19153601]; KAT2A [PMID 30286430]; KAT2B [PMID 30286430]; KLF4; MAP2K1 [PMID 16079301]; MEG8 [PMID 38282657]; MTF1 [PMID 32661532]; MYC [PMID 37268198]; NOD2 [PMID 22003189]; NOG [PMID 27188386]; PIKFYVE; TGFB1 [PMID 38282657]; TP53 [PMID 12372430, 15016801]; TRPV1 [PMID 17332266].
ATF3 has its state changed by ACE [PMID 14738173, 30409902]; ADRB2 [PMID 17369603, 30409902]; ANXA1 [PMID 21777521, 30409902]; CAT [PMID 10899936, 30409902]; DUSP1 [PMID 21911040, 30409902]; EGF [PMID 17805209, 30409902]; ELAVL1 [PMID 22003189]; FGF20 [PMID 12360478, 30409902]; GSTM2 [PMID 10905636, 30409902]; GSTM3 [PMID 10905636, 30409902]; HIF1A [PMID 20042640, 30409902]; HMOX1 [PMID 19428335, 22155307, 30409902]; HPGD [PMID 19584167, 30409902]; IL10 [PMID 7582491, 12548226, 30409902]; IL1A [PMID 8218930, 15167967, 21513769, 30409902]; IL1B [PMID 1515551, 7582491, 9266823, 11229466, 11854442, 12512699 and 25 more]; NOD2 [PMID 22003189]; NOS2 [PMID 21147091, 30409902]; PDGFA [PMID 19201774, 30409902]; PLD1 [PMID 17640750, 30409902]; PLD2 [PMID 17640750, 30409902]; PTGES [PMID 17369862, 19428335, 20042640, 30409902]; PTGES2 [PMID 30409902]; PTGS1 [PMID 10231640, 10718109, 14508638, 16894348, 17084486, 19751497 and 1 more]; PTGS2 [PMID 7575673, 8621535, 8662662, 9266823, 9705326, 10231640 and 54 more].
ATF3 has its state changed by SIRT1 [PMID 20844277, 23257246, 30409902]; SOD2 [PMID 14514642, 30409902]; TNF [PMID 1515551, 1993070, 9576062, 12743569, 15489888, 16492401 and 9 more]; VEGFA [PMID 21681689, 30409902].
ATF3 is affected by (-)-anisomycin [PMID 19101521, 22003189]; (-)-citrinin [PMID 21844328]; (-)-demecolcine [PMID 23649840]; (-)-epigallocatechin 3-gallate [PMID 22079256]; 1,3-benzothiazole-2-thiol [PMID 23999411]; 1,4-phenylenediamine [PMID 16314067, 23999411, 27965148]; 1-(2,6,6-trimethylcyclohex-2-en-1-yl)but-2-enone [PMID 27965148]; 1-chloro-2,4-dinitrobenzene [PMID 23999411, 27965148, 28941582]; 1-fluoro-2,4-dinitrobenzene [PMID 23999411]; 15-acetyldeoxynivalenol [PMID 19101521, 22003189, 23792671]; 17alpha-ethynylestradiol [PMID 16569931, 18001166]; 17beta-estradiol [PMID 16474171, 16516039, 19153601, 19167446, 20106945]; 17beta-hydroxy-17-methylestra-4,9,11-trien-3-one [PMID 16516039]; 17beta-hydroxy-5alpha-androstan-3-one [PMID 16516039]; 2,2',4,4'-Tetrabromodiphenyl ether [PMID 19095052]; 2,3,7,8-tetrachlorodibenzodioxine [PMID 16891777, 21215274, 24058054, 26238291, 29704546, 32109520 and 1 more]; 2-(2-amino-3-methoxyphenyl)chromen-4-one [PMID 16079301]; 2-(octylamino)-1-[4-(propan-2-ylthio)phenyl]-1-propanol [PMID 32661532]; 2-Ethylhexyl acrylate [PMID 27965148]; 2-bromo-2-(bromomethyl)pentanedinitrile [PMID 23999411, 27965148]; 2-palmitoylglycerol [PMID 37199045]; 3,3',4',5-tetrachlorosalicylanilide [PMID 27965148]; 3,3',4,4',5-pentachlorobiphenyl [PMID 23196670, 35618242]; 3,3'-diindolylmethane [PMID 15670751]; 3,4-dichloroaniline [PMID 24172598].
ATF3 is affected by 4,4'-sulfonyldiphenol [PMID 31601247]; 4-(ethoxymethylene)-2-phenyloxazol-5-one [PMID 23999411]; 4-hydroxynon-2-enal [PMID 19041636]; 4-hydroxyphenyl retinamide [PMID 15958647, 16671099, 20022965, 28973697]; 4-methylaminophenol [PMID 27965148]; 4-nitrobenzyl bromide [PMID 23999411]; 5-aza-2'-deoxycytidine [PMID 21856257, 23300844]; 5-chloro-7-iodoquinolin-8-ol [PMID 32661532]; 5-fluorouracil [PMID 14665630, 15205334, 16557594, 16709241]; Aloe emodin [PMID 22210228]; Archazolid B [PMID 25218289]; Aroclor 1254 [PMID 16934159]; Arsenic [PMID 34364923]; Arsenic Trioxide [PMID 20458559, 26046465]; Benzyl salicylate [PMID 27965148]; Bisphenol A diglycidyl ether [PMID 27965148]; CGP 52608 [PMID 28238834]; CH-223191 [PMID 29704546]; Copper [PMID 20875833, 20971185, 24690739]; DDE [PMID 27589886]; Delta(9)-tetrahydrocannabinol [PMID 16616335, 21542829, 26504004, 29691375]; Dithiothreitol [PMID 17332266]; Docetaxel [PMID 33770205]; Enterolactone [PMID 19167446]; L-ascorbic acid [PMID 17639512].
ATF3 is affected by Lactic Acid [PMID 30851411]; Licochalcone B [PMID 33647349]; Mefloquine [PMID 32661532]; N(alpha)-methyl-L-tryptophan [PMID 31054353]; N-Nitrosopyrrolidine [PMID 32234424]; N-[2-(4-bromocinnamylamino)ethyl]isoquinoline-5-sulfonamide [PMID 30409902]; N-methyl-4-phenylpyridinium [PMID 24810058, 27432061]; Nicotine [PMID 17456735, 24927667]; Nivalenol [PMID 19101521]; Phenoxybenzamine [PMID 32661532]; Polystyrenes [PMID 25102311]; Resveratrol [PMID 12002526, 15280659, 15897233, 19167446, 21205742, 21554132]; Rosiglitazone [PMID 20847119, 25596134]; S-(1,2-dichlorovinyl)-L-cysteine [PMID 33725128, 35811015]; SB 203580 [PMID 19101521, 27507784]; SC-58125 [PMID 14633654, 15897233]; SC560 [PMID 14633654, 15897233]; Salinomycin [PMID 22215106]; Shikonin [PMID 37268198]; Silver [PMID 26014281, 28959546]; Vincristine [PMID 23649840]; Vitamin E [PMID 19244175]; Zinc deficiency [PMID 18593933]; abietic acid [PMID 27965148]; aconitic acid [PMID 38282657].
ATF3 is affected by acrolein [PMID 18951912, 28119953, 32530271]; acrylamide [PMID 25531190, 32763439, 35032568]; adefovir pivoxil [PMID 25596134]; afimoxifene [PMID 19153601]; aflatoxin B1 [PMID 15890375, 19770486, 20106945, 21641981, 22100608, 25378103 and 4 more]; alexidine [PMID 32661532]; all-trans-retinoic acid [PMID 20530235, 23724009, 33167477]; alpha phellandrene [PMID 25075043]; alpha-hexylcinnamaldehyde [PMID 27965148]; amiodarone [PMID 19774075, 34259586, 36586010]; aniline [PMID 27965148]; anthra[1,9-cd]pyrazol-6(2H)-one [PMID 22003962]; apilimod [PMID 24600036, 27438886, 28350209, 28403145, 28779020, 30240452 and 3 more]; arachidonic acid [PMID 16704987]; aristolochic acid A [PMID 33212167]; asbestos [PMID 22076105]; astemizole [PMID 32661532]; benzene [PMID 20036648]; benzene-1,2,4-triol [PMID 24530881]; benzo[a]pyrene [PMID 17690111, 20106945, 21569818, 21632981, 21714911, 21871943 and 4 more]; benzo[a]pyrene diol epoxide I [PMID 19150397, 20382639, 26238291]; benzo[b]fluoranthene [PMID 17690111]; benzo[e]pyrene [PMID 30157460]; benzyl benzoate [PMID 27965148]; benzylpenicillin [PMID 27965148].
ATF3 is affected by bicalutamide [PMID 15638997, 16516039]; bilirubin IXalpha [PMID 20196124]; bis(2-chloroethyl) sulfide [PMID 15674843, 25102026]; bisphenol A [PMID 12233820, 16474171, 20170705, 25181051, 25594700, 30903817 and 6 more]; boron nitride [PMID 30644070]; bortezomib [PMID 17898295, 20022965, 20830808, 21762082]; bromocriptine [PMID 21867702]; butanal [PMID 26079696]; cadmium atom [PMID 21172416, 21694771, 24376830, 33559965]; cadmium dichloride [PMID 17961207, 19010381, 20061341, 25596134, 30796460]; cadmium sulfate [PMID 21783983]; calcitriol [PMID 16002434, 21592394]; cannabidiol [PMID 21542829, 26504004, 33244087]; capsaicin [PMID 20110283]; carbamazepine [PMID 25979313]; celastrol [PMID 17010675]; chloroacetaldehyde [PMID 25596134]; chloropicrin [PMID 26352163]; chromium(6+) [PMID 30690063]; cidofovir anhydrous [PMID 25596134]; cinnamaldehyde [PMID 23999411, 27965148]; cinnamyl alcohol [PMID 23999411]; cisplatin [PMID 21532991, 21603599, 21858171, 23300844, 25596134, 27392435 and 3 more]; clodronic acid [PMID 25596134]; clotrimazole [PMID 27507784, 27965148].
ATF3 is affected by cobalt dichloride [PMID 19376846, 24386269, 24612858, 27965148]; copper(II) oxide [PMID 22077320]; copper(II) sulfate [PMID 16283523, 19549813]; coumestrol [PMID 19167446]; crocidolite asbestos [PMID 18687144, 20831825, 25757056]; crotonaldehyde [PMID 20471460]; curcumin [PMID 15713895, 18555241, 18719366, 21256849]; cyclosporin A [PMID 19159671, 20106945, 23958496, 25562108, 25596134, 27585667 and 1 more]; cylindrospermopsin [PMID 24921660, 30500929]; cytarabine [PMID 21198554, 33770205]; deoxycholic acid [PMID 32661532]; deoxynivalenol [PMID 19101521, 19360757, 21074547, 22003189, 22846391, 30286430 and 3 more]; diallyl disulfide [PMID 15897233]; dibenz[a,h]anthracene [PMID 17690111]; dibenzo[a,l]pyrene [PMID 17690111]; dieldrin [PMID 31068361]; diethylenetriamine [PMID 27965148]; dinophysistoxin 1 [PMID 28939011]; dioxygen [PMID 20042640, 25596134]; diquat [PMID 21172416, 36851058]; disulfiram [PMID 24690739, 32661532]; diuron [PMID 24172598]; dodecan-1-ol [PMID 27965148]; dorsomorphin [PMID 27188386]; doxorubicin [PMID 15033991, 15205334, 29803840, 30261314].
ATF3 is affected by echinacoside [PMID 27432061]; ellagic acid [PMID 12002526]; ethanol [PMID 31059573]; ethyl methanesulfonate [PMID 23649840]; ethylene glycol dimethacrylate [PMID 27965148]; ethylenediamine [PMID 27965148]; eugenol [PMID 23999411]; farnesol [PMID 27965148]; fenofibrate [PMID 25596134]; folic acid [PMID 24657277]; formaldehyde [PMID 20655997, 23416264, 23649840]; fulvestrant [PMID 31601247]; garcinol [PMID 33770205]; gedunin [PMID 17010675]; gemcitabine [PMID 17039268]; genistein [PMID 16474171, 20884965, 21554132, 26865667, 29458080]; geraniol [PMID 27683099]; glyoxal [PMID 23999411, 27965148]; hydrogen peroxide [PMID 12414654, 18687144, 20044591, 26846883]; hydroquinone [PMID 31256213]; imidazopyrazole [PMID 30388846]; imidurea [PMID 27965148]; irinotecan [PMID 15956246]; iron dichloride [PMID 35984750]; isoeugenol [PMID 23999411].
ATF3 is affected by lamivudine [PMID 15784690]; leflunomide [PMID 28988120]; limonene [PMID 27965148]; lipopolysaccharide [PMID 16415329, 27783115, 35811015]; menadione [PMID 12414654, 20044591]; mercury dibromide [PMID 27188386]; methapyrilene [PMID 30157460]; methotrexate [PMID 24657277, 33770205]; methyl methanesulfonate [PMID 23649840, 26011545]; methylisothiazolinone [PMID 31629900]; methylmercury chloride [PMID 17961207, 20061341, 23458150, 26272509, 28001369, 31378766 and 1 more]; methylparaben [PMID 31745603]; mifepristone [PMID 15674352]; motexafin gadolinium [PMID 16357179]; muramyl dipeptide [PMID 22003189]; naphthoquinone [PMID 23811387]; nelfinavir [PMID 21762082, 22935518]; nickel atom [PMID 24768652, 25583101]; nickel dichloride [PMID 17312168]; nickel sulfate [PMID 16314067]; niclosamide [PMID 26917416]; nonivamide [PMID 17332266]; ochratoxin A [PMID 30559759]; octanoic acid [PMID 27965148]; p-chloromercuribenzoic acid [PMID 27188386].
ATF3 is affected by panobinostat [PMID 26272509]; paracetamol [PMID 11264010, 18544908, 20363829, 21420995, 26056430, 29067470 and 1 more]; paraquat [PMID 12595580, 32680482, 35182771]; patulin [PMID 21844328]; pentachlorophenol [PMID 27965148]; pentanal [PMID 26079696]; perfluorodecanoic acid [PMID 23567314]; perfluorododecanoic acid [PMID 23567314]; perfluorononanoic acid [PMID 32588087]; perfluorooctane-1-sulfonic acid [PMID 36864359]; perfluorooctanoic acid [PMID 19162173, 25868421, 36326898]; phenobarbital [PMID 19159669, 23091169]; phenyl benzoate [PMID 27965148]; phenylmercury acetate [PMID 26272509, 27188386]; pioglitazone [PMID 20847119]; piroxicam [PMID 21858171]; poly(I:C) [PMID 27783115]; polychlorobiphenyl [PMID 16474171, 21334430]; polymyxin B2 [PMID 21652769]; potassium chromate [PMID 22079256]; potassium dichromate [PMID 11678601]; progesterone [PMID 15674352]; prostaglandin E2 [PMID 30409902]; quartz [PMID 29102675]; quercetin [PMID 17639512, 21632981].
ATF3 is affected by raloxifene hydrochloride [PMID 16497877, 19059307]; reactive oxygen species [PMID 25800948]; resorcinol [PMID 27965148]; rigosertib [PMID 22351695]; rotenone [PMID 28374803, 36586010]; salubrinal [PMID 23690448]; silicon dioxide [PMID 19073995, 22300531, 23806026, 25351596, 25895662, 33720480]; simvastatin [PMID 17428261]; sirolimus [PMID 25307878]; sodium arsenite [PMID 12220541, 12760830, 16014739, 17003472, 26148435, 26432159 and 6 more]; sodium dodecyl sulfate [PMID 23999411]; sulindac [PMID 11906190]; sulindac sulfide [PMID 12734198, 15897233, 16079301, 16184548, 21554132, 24440808]; sunitinib [PMID 31533062]; tamoxifen [PMID 15604281, 19059307]; tert-butyl hydroperoxide [PMID 12414654, 20196124, 20847119]; testosterone [PMID 15788153, 21592394, 33359661]; thalidomide [PMID 20525221]; thapsigargin [PMID 17332266, 20022965, 21694771, 22641616, 22935518, 29453283 and 1 more]; thimerosal [PMID 16870260]; thiostrepton [PMID 32661532]; thiram [PMID 23999411, 27965148]; toosendanin [PMID 36801351]; torcetrapib [PMID 23228038]; triacsin C [PMID 16704987].
ATF3 is affected by trichostatin A [PMID 26272509, 27188386]; troglitazone [PMID 15897233, 16079301, 20847119, 25572481, 28973697]; tunicamycin [PMID 17127020, 22935518, 29453283, 33545341, 36586010]; undecanal [PMID 27965148]; undecenoic acid [PMID 27965148]; urethane [PMID 28818685]; valproic acid [PMID 17292431, 17963808, 23179753, 24383497, 25064622, 25979313 and 3 more]; vorinostat [PMID 26272509]; xi-3-(4-Isopropylphenyl)-2-methylpropanal [PMID 27965148]; zidovudine [PMID 15784690]; zinc acetate [PMID 16357179].
ATF3 is in a complex with CDC25A; CEBPB [PMID 14681455, 23661758, 28186491, 32922364]; EGR1; ELAVL1; GSK3B; HDAC1; KDM4E; KLF4; RORA; SIRT1; TP53.